MNXR151743: R group transport into the mitochondria

Reaction: Rtotal2crn c [side 1] = Rtotal2crn c [side 2]
Mass and charge balanced. Transport between compartments.
Compounds:
- Rtotal2crn c (MNXM727532; biggM:Rtotal2crn), C8H14NO4*, charge 0, SMILES [*]C(=O)O[C@H](CC(=O)[O-])C[N+](C)(C)C

The same reaction in each source database:
- BiGG RTOTAL2CRNt (R group transport into the mitochondria): Rtotal2crn c [mitochondrion] = Rtotal2crn c [cytosol]
